Enzyme: CTP-dependent riboflavin kinase
EC 2.7.1.161
Class: Transferases > Transferring phosphorus-containing groups > Phosphotransferases with an alcohol group as acceptor
Systematic name: CTP:riboflavin 5'-phosphotransferase
Also called: Methanocaldococcus jannaschii Mj0056; Mj0056

Reaction
- CTP + riboflavin = CDP + FMN

Reactions in KEGG
- CTP + Riboflavin <=> CDP + FMN (R08574)

Substrates
- CTP; riboflavin

Products
- CDP; FMN

Pathways
- Riboflavin metabolism (map00740)
- Metabolic pathways (map01100)

Comment
- This archaeal enzyme differs from EC 2.7.1.26, riboflavin kinase, in using CTP as the donor nucleotide. UTP, but not ATP or GTP, can also act as a phosphate donor but it is at least an order of magnitude less efficient than CTP.

Orthologs
- riboflavin kinase, archaea type (rfk, K07732)

History
- EC 2.7.1.161 created 2008

References
- Ammelburg M et al. A CTP-dependent archaeal riboflavin kinase forms a bridge in the evolution of cradle-loop barrels. Structure 15:1577-90 (2007) PMID:18073108
